A drug

[Properties]
  Formula: C12H18N2O3
  Exact mass: 238.1317
  Mol weight: 238.28

[Efficacy]
  Sedative-hypnotic

[Pathways of the targets]
  Neuroactive ligand-receptor interaction (hsa04080)
  GABAergic synapse (hsa04727)

[Class]
  Neuropsychiatric agent
  DG01837  Barbiturate sedative-hypnotics
  DG01567  GABA-A receptor agonist

The drug described above: Secobarbital (USP/INN)
KEGG drug D00430
Also called: Seconal (TN)

[Classification]
  Anatomical Therapeutic Chemical (ATC) classification > N NERVOUS SYSTEM > N05 PSYCHOLEPTICS > N05C HYPNOTICS AND SEDATIVES > N05CA Barbiturates, plain > N05CA06 Secobarbital
  Drug groups > Neuropsychiatric agent > DG01837  Barbiturate sedative-hypnotics > DG00917  Secobarbital
  Drug groups > Neuropsychiatric agent > DG01567  GABA-A receptor agonist > DG00917  Secobarbital
  Target-based classification of drugs > Ion channels > Ligand-gated ion channels > GABA (ionotropic) > GABR
  Narcotics and psychotropics in Japan [br08308.html] > Psychotropics by Cabinet order Article 3 (78 substances)

[Comment]
  Barbiturates
  ATC code: N05CA06
  Chemical structure group: DG00917

[Cross-references]
  CAS: 76-73-3
  PubChem: 7847496
  LigandBox: D00430
  NIKKAJI: J4.551I
